MNXR189329: 3-Demethylubiquinol 3-O-Methyltransferase

Reaction: S-adenosyl-L-homocysteine (MNXM1102167) + ubiquinol-10 (MNXM1108515) + H(+) (MNXM1) = S-adenosyl-L-methionine (MNXM1363767) + 3-demethylubiquinol-10 (MNXM36398)
Mass and charge balanced.
EC numbers: 2.1.1.64 (3-demethylubiquinol 3-O-methyltransferase)

The same reaction in each source database:
- BiGG HMR_6910 (3-Demethylubiquinol 3-O-Methyltransferase): S-Adenosyl-L-homocysteine + 3 H+ + Ubiquinol-10 = S-Adenosyl-L-methionine + 3-Demethylubiquinol-10
- MetaCyc RXN-9237 (5-demethylubiquinone-10 methyltransferase): S-adenosyl-L-methionine + 3-demethylubiquinol-10 => H+ + ubiquinol-10 + S-adenosyl-L-homocysteine
- Rhea 44412: 3-demethylubiquinol-10 + S-adenosyl-L-methionine = ubiquinol-10 + S-adenosyl-L-homocysteine + H(+)
- ModelSEED rxn22120 (3-demethylubiquinone-10 3-O-methyltransferase; 5-demethylubiquinone-10 methyltransferase; RXN-9237.c): S-Adenosyl-L-methionine + 3-demethylubiquinol-10 = S-Adenosyl-homocysteine + H+ + ubiquinol(10)
- ModelSEED rxn25465 (3-demethylubiquinone-10 3-O-methyltransferase; 5-demethylubiquinone-10 methyltransferase; RXN-9237.m): S-Adenosyl-L-methionine + 3-demethylubiquinol-10 = S-Adenosyl-homocysteine + H+ + ubiquinol(10)
- VMH HMR_6910: S-Adenosyl-L-methionine + 3-Demethylubiquinol-10 => 3 h + S-Adenosyl-L-homocysteine + Ubiquinol-10
